Curated chemical-gene interactions, Comparative Toxicogenomics Database
Organism: Homo sapiens

Effects on cell and tissue processes:
- the compound analog results in decreased arylesterase activity, in Serum (PMID 10232833)
- the compound analog inhibits the reaction [PON1 protein inhibits the reaction [Copper Sulfate results in increased lipoprotein oxidation]], in Serum (PMID 10232833)

Compound: cholesteryl arachidonate (MeSH C029382)
